A lipid-related gene of Rattus norvegicus (LIPID MAPS Proteome Database).

EC Number: 2.4.1.92
Summary: synthesizes both asialoglycosphingolipid GM2 and glycosphingolipid GM2 [RGD, Feb 2006]
Catalytic Activity: UDP-N-acetyl-alpha-D-galactosamine + O-(N- acetyl-alpha-neuraminyl)-(2->3)-O-beta-D-galactopyranosyl-(1->4)- beta-D-glucopyranosyl-(1<->1)-ceramide = UDP + O-2-(acetylamino)- 2-deoxy-beta-D-galactopyranosyl-(1->4)-O-(N-acetyl-alpha- neuraminyl-(2->3))-O-beta-D-galactopyranosyl-(1->4)-beta-D- glucopyranosyl-(1<->1)-ceramide.
Function: Involved in the biosynthesis of gangliosides GM2, GD2 and asialo-GM2.
Pathway: Protein modification; protein glycosylation.
Similarity: Belongs to the glycosyltransferase 2 family
Subcellular Location: Golgi apparatus membrane; Single-pass type II membrane protein.
Subunit: Homodimer; disulfide-linked
Tissue Specificity: Strongly expressed in brain, testis, spleen, and to a lesser extent in liver.
KEGG pathways: Glycosphingolipid biosynthesis - ganglio series; Metabolic pathways
GO function: acetylgalactosaminyltransferase activity (IDA); (N-acetylneuraminyl)-galactosylglucosylceramide N-acetylgalactosaminyltransferase activity (IEA)
GO process: ganglioside biosynthetic process (IEA); lipid glycosylation (IEA); lipid storage (IEA); protein glycosylation (IEA); spermatogenesis (IEA)
GO component: integral component of Golgi membrane (IEA); plasma membrane (IDA)
Domains: Ganglioside GM2 synthase; Glycosyltransferase 2-like; Nucleotide-diphospho-sugar transferases

Name of this entry: B4galnt1, beta-1,4-N-acetyl-galactosaminyl transferase 1 (Rattus norvegicus).